Organism: Salmonella heidelberg (strain SL476)

Sub-pathway: glycine from L-serine
Step 1 of 1: Serine hydroxymethyltransferase, gene glyA (SeHA_C2817), UniProt B4TDC8, EC 2.1.2.1
  (6R)-5,10-methylene-5,6,7,8-tetrahydrofolate + glycine + H2O = (6S)-5,6,7,8-tetrahydrofolate + L-serine [RHEA:15481]
  Cofactors: pyridoxal 5'-phosphate
  Location: Cytoplasm
  Function: Catalyzes the reversible interconversion of serine and glycine with tetrahydrofolate (THF) serving as the one-carbon carrier. This reaction serves as the major source of one-carbon groups required for the biosynthesis of purines, thymidylate, methionine, and other important biomolecules. Also exhibits THF-independent aldolase activity toward beta-hydroxyamino acids, producing glycine and aldehydes, via a retro-aldol mechanism.
  Evidence for the pathway: by sequence model

Pathway: glycine biosynthesis (amino-acid biosynthesis) in Salmonella heidelberg (strain SL476).
